Organism: Burkholderia thailandensis (strain ATCC 700388 / DSM 13276 / CCUG 48851 / CIP 106301 / E264)

Sub-pathway: heme O from protoheme
Step 1 of 1: Protoheme IX farnesyltransferase, gene ctaB (BTH_I0435), UniProt Q2T1F6, EC 2.5.1.141
  heme b + (2E,6E)-farnesyl diphosphate + H2O = Fe(II)-heme o + diphosphate [RHEA:28070]
  Location: Cell inner membrane; Multi-pass membrane protein
  Function: Converts heme B (protoheme IX) to heme O by substitution of the vinyl group on carbon 2 of heme B porphyrin ring with a hydroxyethyl farnesyl side group.
  Evidence for the pathway: by sequence model

Pathway: heme O biosynthesis (porphyrin-containing compound metabolism) in Burkholderia thailandensis (strain ATCC 700388 / DSM 13276 / CCUG 48851 / CIP 106301 / E264).
